Seven proteins identified in the aging leaf lipid droplet (LD) core proteome participate to secondary metabolism pathways
Proteomic Analysis of Lipid Droplets from Arabidopsis Aging Leaves Brings New Insight into Their Biogenesis and Functions. Lysiane Brocard, et al. Front Plant Sci. 2017;8:894. PMC5447075, F3

Seven proteins identified in the aging leaf lipid droplet (LD) core proteome participate to secondary metabolism pathways. Enzymes identified in leaf LDs are represented in black circles. Pathways are represented by gray rectangles. Black arrows indicate direct reactions, white arrows represent indirect reactions, and gray arrows depict involvement of one component in a pathway. (1): 3-deoxy-d-arabino-heptulosonate 7-phosphate synthase (DAHP; AT1G22410), (2): Strictosidine synthase (AT1G74010; AT1G74020), (3): Farnesylcysteine lyase (AT5G63910), (4): Methionine adenosyltransferase3 (AT2G36880), (5): 2-oxoglutarate (2OG) and Fe(II)-dependent oxygenase superfamily protein (AT2G25450), (6): Nitrile specifier protein5 (AT5G48180), (7): Peroxidase superfamily protein (Peroxidase70; AT5G64110). DMAPP, Dimethylallyl diphosphate; IPP, Isopentenyl diphosphate; MEP, Methyl-D-erythritol 4-phosphate; MIA, Monoterpenoid indole alkaloid biosynthetic pathway; PP, Diphosphate.
